CD19 (CD19 molecule)
Homo sapiens, PhosphoSitePlus regulatory sites

Protein type: Cell surface; Membrane protein, integral
UniProt: P15391

Modified sites with a known effect (6):
- Y348 phosphorylation: GSGPQNQyGNVLSLP | function: activity, induced; molecular association, regulation | protein binding: SOS1 (induced); GRB2 (induced) | PMID 10706702
- Y378 phosphorylation: LGGTAPSyGNPSSDV | function: activity, induced; molecular association, regulation | protein binding: SOS1 (induced); GRB2 (induced) | PMID 10706702
- Y409 phosphorylation: EEEEGEGyEEPDSEE | function: activity, induced; molecular association, regulation; phosphorylation | protein binding: PLCG2 (induced); VAV1 (induced) | note: ERK2 phosphorylation; Ca(2+) influx | PMID 10706702
- Y439 phosphorylation: LSQDGSGyENPEDEP | function: activity, induced; molecular association, regulation; phosphorylation | protein binding: PLCG2 (induced); VAV1 (induced) | note: ERK2 phosphorylation; Ca(2+) influx | PMID 10706702
- Y500 phosphorylation: TSLGSQSyEDMRGIL | function: molecular association, regulation | protein binding: LYN (induced); PIK3CA (induced); VAV1 (induced) | PMID 10933394
- Y531 phosphorylation: HEEDADSyENMDNPD | function: molecular association, regulation | protein binding: LYN (induced); PIK3CA (induced); VAV1 (induced) | PMID 10933394
